DTTP biosynthesis in Rattus norvegicus (Rat)

Class: Pyrimidine metabolism

Member: Thymidylate synthase, gene Tyms, UniProt P45352, EC 2.1.1.45
  dUMP + (6R)-5,10-methylene-5,6,7,8-tetrahydrofolate => 7,8-dihydrofolate + dTMP [RHEA:12104] PMID:9894005
  Location: Nucleus. Cytoplasm. Mitochondrion. Mitochondrion matrix. Mitochondrion inner membrane
  Evidence for the pathway: curator inference (PMID:9894005)
